L-serine biosynthesis in Mycobacterium avium (strain 104)

Class: Amino-acid biosynthesis

Sub-pathway: L-serine from 3-phospho-D-glycerate
Step 2 of 3: Putative phosphoserine aminotransferase, gene serC (MAV_1012), UniProt A0QBI3, EC 2.6.1.52
  O-phospho-L-serine + 2-oxoglutarate = 3-phosphooxypyruvate + L-glutamate [RHEA:14329]
  4-(phosphooxy)-L-threonine + 2-oxoglutarate = (R)-3-hydroxy-2-oxo-4-phosphooxybutanoate + L-glutamate [RHEA:16573]
  Cofactors: pyridoxal 5'-phosphate
  Location: Cytoplasm
  Function: Catalyzes the reversible conversion of 3-phosphohydroxypyruvate to phosphoserine and of 3-hydroxy-2-oxo-4-phosphonooxybutanoate to phosphohydroxythreonine.
  Evidence for the pathway: by sequence model
Step 3 of 3: Phosphoserine phosphatase, gene serB (MAV_3907), UniProt A0QJI1, EC 3.1.3.3
  O-phospho-L-serine + H2O = L-serine + phosphate [RHEA:21208]
  O-phospho-D-serine + H2O = D-serine + phosphate [RHEA:24873]
  Cofactors: Mg(2+)
